Pentose phosphate pathway in Burkholderia mallei (strain NCTC 10247)

Class: Carbohydrate degradation

Sub-pathway: D-ribose 5-phosphate from D-ribulose 5-phosphate (non-oxidative stage)
Step 1 of 1: Ribose-5-phosphate isomerase A, gene rpiA (BMA10247_1017), UniProt A3MJY8, EC 5.3.1.6
  aldehydo-D-ribose 5-phosphate = D-ribulose 5-phosphate [RHEA:14657]
  Function: Catalyzes the reversible conversion of ribose-5-phosphate to ribulose 5-phosphate.
  Evidence for the pathway: by sequence model

Sub-pathway: D-glyceraldehyde 3-phosphate and beta-D-fructose 6-phosphate from D-ribose 5-phosphate and D-xylulose 5-phosphate (non-oxidative stage)
Step 2 of 3: Transaldolase, gene tal (BMA10247_0296), UniProt A3MHY5, EC 2.2.1.2
  D-sedoheptulose 7-phosphate + D-glyceraldehyde 3-phosphate = D-erythrose 4-phosphate + beta-D-fructose 6-phosphate [RHEA:17053]
  Location: Cytoplasm
  Function: Transaldolase involved in the non-oxidative phase in the pentose phosphate pathway. Catalyzes the reversible conversion of sedoheptulose-7-phosphate and D-glyceraldehyde 3-phosphate into erythrose-4-phosphate and beta-D-fructose 6-phosphate. Transaldolase is important for the balance of metabolites in the pentose-phosphate pathway.
  Evidence for the pathway: by sequence model
